# The DUF2231 (DUF2231) Family (TC 9.B.393)

Transporter Classification Database family. Class 9: Incompletely Characterized Transport Systems; subclass 9.B: Putative transport proteins.

The DUF2231 (DUF2231) Family

These proteins are of about 150 to 200 aas in size and have 4 TMSs. Some homologues are annotated as Rieske 2Fe-2S proteins, and others are annotated as rubrerythrin or rubredoxin-type Fe(cys)4 proteins. Consequently, they may be redox proteins.